Diminazene
Rattus norvegicus, Comparative Toxicogenomics Database, MeSH D004133

Diminazene results in decreased activity of protein:
- Asic5 (PMID 21828194)

Effects on cell and tissue processes:
- Diminazene inhibits the reaction [Norepinephrine results in increased regulation of blood pressure], in Blood Vessels (PMID 6150720)
- Diminazene results in decreased regulation of blood pressure, in Blood Vessels (PMID 6150720)
